Reaction: 717 hexadecanoate + 149 (9Z)-octadecenoate + 60 octadecanoate + 22 tetradecanoate + 52 cis-hexadec-7-enoate = 1000 generic fatty acid chain of triacylglycerol
Not balanced or not checked.
Compounds:
- hexadecanoate (MNXM108; chebi:7896), C16H31O2, charge -1, SMILES CCCCCCCCCCCCCCCC(=O)[O-]
- (9Z)-octadecenoate (MNXM1364393; chebi:30823), C18H33O2, charge -1, SMILES CCCCCCCC/C=C\CCCCCCCC(=O)[O-]
- octadecanoate (MNXM236; chebi:25629), C18H35O2, charge -1, SMILES CCCCCCCCCCCCCCCCCC(=O)[O-]
- tetradecanoate (MNXM314; chebi:30807), C14H27O2, charge -1, SMILES CCCCCCCCCCCCCC(=O)[O-]
- cis-hexadec-7-enoate (MNXM5089; seedM:cpd16618)
- generic fatty acid chain of triacylglycerol (MNXM11664; seedM:cpd16602)

The same reaction in each source database:
- ModelSEED: 0.717 Palmitate + 0.149 Oleate + 0.06 ocdca + 0.022 Myristic acid + 0.052 cis-hexadec-7-enoate = generic fatty acid chain of triacylglycerol

Names: generic fatty acid of triacylglycerol assembly; AFATTYACID_TAG-ASSEMBLY-RXN

Source identifiers: ModelSEED rxn12344
MetaNetX MNXR144786
